CEBPA
Type: protein
Organism: Homo sapiens
Identifier: P49715
Protein name: CCAAT/enhancer-binding protein alpha

Targets:
1. CEBPA up-regulates Adipogenesis (phenotype) (indirect). PMID 17139329, PMID 25451943
2. CEBPA up-regulates the activity of Basophil_diff (phenotype) (indirect). PMID 23990620
3. CEBPA up-regulates Differentiation (phenotype) (indirect). PMID 16319681
4. CEBPA up-regulates the activity of Granulocyte_differentiation (phenotype) (indirect). PMID 19706798
5. CEBPA up-regulates Granulocyte_differentiation (phenotype) (indirect). PMID 11283671
6. CEBPA up-regulates the activity of Monocyte_differentiation (phenotype) (indirect). PMID 19706798
7. CEBPA down-regulates the activity of Mast-Cell_diff (phenotype) (indirect). PMID 23990620
8. CEBPA up-regulates the activity of USF1 by binding. PMID 7862113
9. CEBPA up-regulates the quantity of CEBPA by transcriptional regulation. PMID 11283671
10. CEBPA increases the expression of ELANE by transcriptional regulation (indirect). PMID 19620402
11. CEBPA increases the expression of F9 by transcriptional regulation (indirect). PMID 8075306
12. CEBPA increases the expression of FTO by transcriptional regulation (indirect). PMID 24877091
13. CEBPA increases the expression of GFI1 by transcriptional regulation (indirect). PMID 20924107
14. CEBPA increases the expression of HAMP by transcriptional regulation (indirect). PMID 18671304
15. CEBPA increases the expression of HSD11B1 by transcriptional regulation. PMID 19088256
16. CEBPA increases the expression of PER2 by transcriptional regulation (indirect). PMID 22260161
17. CEBPA increases the expression of S100A9 by transcriptional regulation. PMID 9706399
18. CEBPA increases the expression of SFTPD by transcriptional regulation. PMID 11912209
19. CEBPA increases the expression of SPI1 by transcriptional regulation. PMID 14592841, PMID 17671233
20. CEBPA increases the expression of STAR by transcriptional regulation. PMID 18583320
21. CEBPA represses the expression of MYC by transcriptional regulation (indirect). PMID 12032779
22. CEBPA down-regulates SOX4 by transcriptional regulation. PMID 24183681